EZH1 (enhancer of zeste homolog 1 (Drosophila))
Signalling relations curated in SPIKE. Organism: Homo sapiens.

- Member of: PRC2-Ezh1 (complex)